Causal activity model. Organism: Danio rerio.

1. activity of fxn [mutant phenotype: PMID 39723241]
   is causally upstream of or within cranial skeletal system development [mutant phenotype: PMID 39723241]
2. activity of fxn [mutant phenotype: PMID 39723241]
   is causally upstream of or within pronephros formation [mutant phenotype: PMID 39723241]

Gene products: fxn

Model: Pronephros formation enabled by fxn Drer